Relations of Homo sapiens ALDH6A1 in HumanCyc, through Pathway Commons
These relations were computed from reaction records, so a cited paper may support only one of the underlying steps.

ALDH6A1 catalyses a step that follows the step catalysed by AANAT [PMID 1527093, 10722724, 10947204, 13084583]; ABAT [PMID 1527093, 6418146, 10947204, 11238307, 15304357]; ABHD5 [PMID 1527093, 10947204]; ACAA1 [PMID 1527093, 10947204]; ACAT1 [PMID 676035, 1527093, 6418146, 10947204, 17371050, 20167786 and 1 more]; ACAT2 [PMID 10947204, 15733928]; ACOT1 [PMID 1527093, 10947204, 16940157]; ACOT12 [PMID 10947204]; ACOT2 [PMID 1527093, 6418146, 9153233, 10092594, 10578051, 10817395 and 12 more]; ACOT4 [PMID 1527093, 10947204, 16940157]; ACOT7 [PMID 1527093, 6418146, 9153233, 10092594, 10578051, 10817395 and 7 more]; ACOT8 [PMID 1527093, 10947204]; ACOT9 [PMID 1527093, 10947204, 16940157, 20470824, 22465940, 22586271 and 2 more]; AGPAT1 [PMID 838734, 1527093, 10947204]; AGPAT2 [PMID 1527093, 10947204]; AGPAT3 [PMID 1527093, 10947204]; AGPAT4 [PMID 1527093, 10947204]; AGPAT5 [PMID 1527093, 10947204]; AGXT2 [PMID 1527093, 10947204, 20018850]; ALAS1 [PMID 1527093, 1939222, 2095458, 2263504, 6418146, 10947204 and 1 more]; ALAS2 [PMID 1527093, 1939222, 2095458, 2263504, 6418146, 10947204 and 1 more]; AWAT1 [PMID 1527093, 10947204]; AWAT2 [PMID 1527093, 10947204]; BAAT [PMID 1527093, 10947204]; CERS1 [PMID 1527093, 9872981, 10947204].
ALDH6A1 catalyses a step that follows the step catalysed by CERS2 [PMID 1527093, 10947204, 18165233, 20110363]; CERS3 [PMID 1527093, 10947204, 22038835]; CERS4 [PMID 1527093, 10947204, 12912983]; CERS5 [PMID 1527093, 10947204, 16100120]; CERS6 [PMID 1527093, 10947204, 15823095, 25295788]; CHAT [PMID 1527093, 10947204]; CLYBL [PMID 1527093, 10947204, 24334609]; COASY [PMID 1527093, 10947204, 11923312]; CPT1A [PMID 1527093, 10947204, 29425493]; CPT1B [PMID 1527093, 9344464, 10947204]; CPT1C [PMID 1527093, 10947204]; CPT2 [PMID 1527093, 1528846, 6418146, 10947204]; CRAT [PMID 1527093, 3759988, 6418146, 10947204, 11257506, 12526798]; CROT [PMID 1527093, 10486279, 10947204]; DGAT1 [PMID 1527093, 10947204]; DGAT2 [PMID 1527093, 10947204]; DLAT [PMID 1527093, 2198287, 10947204]; ELOVL1 [PMID 1527093, 10947204, 23689133]; ELOVL2 [PMID 1527093, 10947204, 12371743]; ELOVL4 [PMID 1527093, 10947204, 18329855]; ELOVL5 [PMID 1527093, 10947204, 10970790]; ELOVL6 [PMID 1527093, 10947204, 11567032]; ELOVL7 [PMID 1527093, 10947204, 21959040]; FAR1 [PMID 1527093, 10947204, 15220348]; FAR2 [PMID 1527093, 10947204].
ALDH6A1 catalyses a step that follows the step catalysed by FASN [PMID 1527093, 7567999, 10947204]; GCAT [PMID 1527093, 2263504, 6418146, 10712613, 10947204]; GLYAT [PMID 657530, 931988, 1527093, 3705620, 3707752, 6418146 and 5 more]; GLYATL1 [PMID 931988, 1527093, 3705620, 7802672, 10947204]; GLYATL2 [PMID 931988, 1527093, 3705620, 7802672, 10947204]; GNPAT [PMID 1527093, 9536089, 10947204]; GNPNAT1 [PMID 1527093, 10947204]; GPAM [PMID 1527093, 10947204]; GPAT2 [PMID 1527093, 10947204]; GPAT3 [PMID 1527093, 10947204]; GPAT4 [PMID 1527093, 10947204]; HGSNAT [PMID 1527093, 10947204]; HMGCR [PMID 1527093, 10698924, 10947204]; HMGCS1 [PMID 1527093, 7913309, 10947204]; HMGCS2 [PMID 1527093, 6418146, 7893153, 10947204, 11479731]; KAT2A [PMID 1527093, 10947204, 29211711]; LCLAT1 [PMID 1527093, 10947204]; LPCAT1 [PMID 1527093, 10947204]; LPCAT2 [PMID 1527093, 10947204]; LPCAT3 [PMID 1527093, 10947204]; LPCAT4 [PMID 1527093, 10947204]; LRAT [PMID 1527093, 10947204]; MBOAT1 [PMID 1527093, 10947204]; MBOAT2 [PMID 1527093, 10947204]; MBOAT7 [PMID 1527093, 10947204].
ALDH6A1 catalyses a step that follows the step catalysed by MOGAT1 [PMID 1527093, 10947204]; MOGAT2 [PMID 1527093, 10947204]; MOGAT3 [PMID 1527093, 10947204]; NAA20 [PMID 1527093, 10947204, 18570629]; NAA25 [PMID 1527093, 10947204, 18570629]; NAGS [PMID 1527093, 6418146, 7126172, 8898873, 10947204, 12459178 and 2 more]; NAT1 [PMID 1527093, 10947204]; NAT2 [PMID 1527093, 10947204]; NAT8 [PMID 1527093, 10947204]; NMT1 [PMID 1527093, 10947204]; NMT2 [PMID 1527093, 10947204]; SAT1 [PMID 1527093, 7873553, 10947204]; SAT2 [PMID 1527093, 10947204]; SOAT1 [PMID 1527093, 9020103, 9857049, 10947204]; SOAT2 [PMID 1527093, 9756920, 10947204]; SPTLC1 [PMID 1527093, 9363775, 10947204]; SPTLC2 [PMID 1527093, 9363775, 10947204]; SPTLC3 [PMID 1527093, 9363775, 10947204]; SPTSSA [PMID 1527093, 9363775, 10947204].
ALDH6A1 catalyses a step that precedes the step catalysed by AANAT [PMID 1527093, 10722724, 13084583]; ACAA1 [PMID 1527093, 3597357, 4062874, 10502673, 10947204]; ACACA [PMID 1527093, 10947204, 20952656]; ACACB [PMID 1527093, 6418146, 10677481, 10947204, 20952656]; ACAT1 [PMID 676035, 1527093, 6418146, 10947204, 17371050]; ACAT2 [PMID 1527093, 15733928]; ACOT12 [PMID 1527093]; CA1 [PMID 10947204]; CA10 [PMID 10947204]; CA11 [PMID 10947204]; CA13 [PMID 10947204]; CA3 [PMID 10947204]; CA4 [PMID 10947204]; CA5A [PMID 10947204]; CA5B [PMID 10947204]; CA5BP1 [PMID 10947204]; CA6 [PMID 10947204]; CA7 [PMID 10947204]; CA8 [PMID 10947204]; CA9 [PMID 10947204]; CAD [PMID 19472, 10947204]; CHAT [PMID 1527093]; CLYBL [PMID 1527093, 10947204, 24334609]; CPS1 [PMID 6249820, 7248316, 10947204]; CRAT [PMID 1527093, 3759988, 6418146, 10947204, 11257506, 12526798].
ALDH6A1 catalyses a step that precedes the step catalysed by DLAT [PMID 1527093, 2198287]; GCAT [PMID 1527093, 6418146, 10712613, 10947204]; GNPNAT1 [PMID 1527093]; HGSNAT [PMID 1527093]; HMGCS1 [PMID 1527093, 7913309]; HMGCS2 [PMID 1527093, 6418146, 7893153, 10947204]; LPCAT1 [PMID 1527093]; LPCAT2 [PMID 1527093]; LRAT [PMID 1527093]; MCCC1 [PMID 10947204, 11170888]; MCCC2 [PMID 10947204, 11170888]; NAA20 [PMID 1527093, 18570629]; NAA25 [PMID 1527093, 18570629]; NAGS [PMID 1527093, 6418146, 7126172, 8898873, 10947204, 12459178 and 1 more]; NAT1 [PMID 1527093]; NAT2 [PMID 1527093]; NAT8 [PMID 1527093]; PCCA [PMID 1527093, 3460076, 6765947, 8188292, 8434582, 10947204 and 2 more]; PCCB [PMID 1527093, 3460076, 6765947, 8188292, 8434582, 10947204 and 2 more]; SAT1 [PMID 1527093, 7873553]; SAT2 [PMID 1527093]; SLC33A1 [PMID 1527093].
ALDH6A1 controls consumption of 3-oxopropanoate [PMID 1527093, 6418146, 10947204].
ALDH6A1 controls production of acetyl-CoA(4-) [PMID 1527093, 6418146, 10947204].